Ligand: H+
Type: inorganic

Targets:
- ASIC1 [ASIC1] (activator, non-selective; pEC50 5.1-6.2; human; ASIC1b)
- ASIC1 [ASIC1] (activator, non-selective; pEC50 6.2-6.8; human; ASIC1a)
- ASIC2 [ASIC2] (activator, non-selective; pEC50 4.1-5.0; human)
- ASIC3 [ASIC3] (activator, non-selective; pEC50 3.5-4.3; human; sustained component)
- ASIC3 [ASIC3] (activator, non-selective; pEC50 6.2-6.7; human; transient component)
- glycine receptor α1 subunit [GLRA1] (allosteric modulator, inhibition, non-selective; human; endogenous)
- Kir1.1 [Kcnj1] (gating inhibitor, antagonist; pIC50 6.8; rat; PMID 8663367, 7762610, 12547773)
- Kir2.3 [KCNJ4] (gating inhibitor, antagonist; pKi 6.8-6.8; human; PMID 10200419, 10896660)
- Kir2.3 [KCNJ4] (gating inhibitor, antagonist; pKi 6.7-7.4; human; PMID 7576658, 10200419)
- Kir2.4 [KCNJ14] (gating inhibitor, antagonist; pKi 7.1; human; PMID 10942728)
- Kir4.1 [Kcnj10] (gating inhibitor, antagonist; pEC50 6.0-6.1; rat; PMID 11306656, 10764726)
- Kir4.2 [Kcnj15] (gating inhibitor, antagonist; pEC50 6.7-7.1; rat; PMID 11306656)
- TRPC6 [TRPC6] (channel blocker, non-selective; human)
- TRPM2 [TRPM2] (channel blocker, non-selective; human)
- TRPM5 [TRPM5] (channel blocker, non-selective; pIC50 3.2; human)
- TRPM6 [TRPM6] (activator, potentiation, non-selective; human; μM range)
- TRPM7 [TRPM7] (activator, potentiation, non-selective; pEC50 4.5; human; PMID 16009728)
- TRPV1 [TRPV1] (activator, non-selective; pEC50 5.4; human; at 37°C)
- ZAC [ZACN] (agonist; pEC50 5.6; human; PMID 26872532)